A compound

Properties
* Formula: C12H19O12R

Reactions
* this compound + Orthophosphate <=> beta-D-Glucuronoside + D-Glucose 1-phosphate (R13125, EC 2.4.1.392)

The compound described above: 3-O-beta-D-Glucosyl-beta-D-glucuronoside
KEGG compound C22633
Also called: 3-O-beta-D-Glucosyl-beta-D-glucuronide

Comment
* Generic compound in reaction hierarchy

Cross-references
* PubChem: 497619992
